MNXR181506: alcohol dehydrogenase [NAD(P)+]

Reaction: (S)-cis-verbenol + NADP(+) = (S)-(-)-citronellal + NADPH
Not balanced or not checked.
EC numbers: 1.1.1.71 (alcohol dehydrogenase [NAD(P)(+)])

The same reaction in each source database:
- ModelSEED rxn36180 (alcohol dehydrogenase [NAD(P)+]; ALCOHOL-DEHYDROGENASE-NADP+-RXN.c.metaexp.CPD-7986_CPD-8832_NADP_NADPH; alcohol dehydrogenase [NAD(P)]; alcohol:NAD(P)+ oxidoreductase; aldehyde reductase (NADPH/NADH); retinal reductase): NADP + 3 H+ + (+)-cis-verbenol = NADPH + (S)-(-)-Citronellal
